EC 4.1.1.118: isophthalyl-CoA decarboxylase

Reaction catalysed:
- isophthalyl-CoA + H(+) = benzoyl-CoA + CO2
Other names: IPCD
Comments:
- The enzyme, characterized from the bacterium Syntrophorhabdus aromaticivorans, participates in an anaerobic isophthalate degradation pathway.
- The enzyme requires a prenylated flavin mononucleotide cofactor.
Class: Lyases (EC 4.-.-.-) > Carbon-carbon lyases (EC 4.1.-.-) > Carboxy-lyases (EC 4.1.1.-)
Rhea reactions: isophthalyl-CoA + H(+) = benzoyl-CoA + CO2 (RHEA:61640)
Cofactors recorded on its proteins: prenylated FMN (1), a divalent metal cation (1), K(+) (1)
Pathways recorded on its proteins:
- Aromatic compound metabolism (1)
- Xenobiotic degradation (1)

Swiss-Prot proteins (1 in 1 organisms):
- Syntrophorhabdus aromaticivorans (strain DSM 17771 / JCM 13376 / UI): SynarDRAFT_0373 (P0DYA7)
